Reaction: H(+) [side 1] + ADP [side 1] + 3'-hydroxy-simvastatin-acid form [side 2] + phosphate [side 1] = ATP [side 1] + 3'-hydroxy-simvastatin-acid form [side 1] + H2O [side 1]
Mass and charge balanced. Transport between compartments.
Compounds:
- H(+) (MNXM1; mnx:PROTON), H, charge 1, SMILES [H+]
- ADP (MNXM40333; chebi:456216), C10H12N5O10P2, charge -3, SMILES NC1=NC=NC2=C1N=CN2[C@@H]1O[C@H](COP(=O)([O-])OP(=O)([O-])[O-])[C@@H](O)[C@H]1O
- 3'-hydroxy-simvastatin-acid form (MNXM744437; biggM:3hsmvacid), C25H40O7, charge 0, SMILES CCC(C)(C)C(=O)OC1CC(C)=CC2=CC(O)C(C)C(CCC(O)CC(O)CC(=O)O)C21
- phosphate (MNXM9; chebi:43474), HO4P, charge -2, SMILES [H]OP(=O)([O-])[O-]
- ATP (MNXM3; chebi:30616), C10H12N5O13P3, charge -4, SMILES NC1=NC=NC2=C1N=CN2[C@@H]1O[C@H](COP(=O)([O-])OP(=O)([O-])OP(=O)([O-])[O-])[C@@H](O)[C@H]1O
- H2O (WATER; mnx:WATER), H2O, charge 0, SMILES [H]O[H]

The same reaction in each source database:
- BiGG: ADP C10H12N5O10P2 [cytosol] + H+ [cytosol] + Phosphate [cytosol] + 3'-hydroxy-simvastatin-acid form [extracellular] = ATP C10H12N5O13P3 [cytosol] + H2O H2O [cytosol] + 3'-hydroxy-simvastatin-acid form [cytosol]
- VMH: Water [cytosol] + ATP [cytosol] + 3-hydroxy-simvastatin-acid form [cytosol] => h [cytosol] + ADP [cytosol] + hydrogenphosphate [cytosol] + 3-hydroxy-simvastatin-acid form [extracellular]

Names: Efflux of 3-hydroxy-simvastatin-acid form into bile

Source identifiers: BiGG 3HSMVACIDteb, VMH 3HSMVACIDteb
MetaNetX MNXR153957
